Caption: Pathway of miRNAs involved in drought stress response. MiR159, miR165/166, miR160, miR169, miR393, and miR156 participate in drought stress response in plants via auxin signaling, ABA-mediated regulation, and scavenging of antioxidants.
Paper: The Characters of Non-Coding RNAs and Their Biological Roles in Plant Development and Abiotic Stress Response. Xu Ma, et al. Int J Mol Sci. 2022 Apr;23(8):4124. PMC9032736, F8
Pathway figure: Characters of Non-Coding RNAs and Their Biological Roles in Plant Development and Abiotic Stress Response
